Equation: 3-hydroxyanthranilate + O2 = (2Z,4Z)-2-amino-3-carboxymuconate 6-semialdehyde
Left side:
- 3-hydroxyanthranilate: CHEBI:36559; formula C7H6NO3, charge -1; SMILES Nc1c(O)cccc1C(=O)[O-]
- O2 [dioxygen]: CHEBI:15379; formula O2, charge 0; SMILES O=O
Right side:
- (2Z,4Z)-2-amino-3-carboxymuconate 6-semialdehyde [cis,cis-2-ammonio-3-(3-oxoprop-1-enyl)but-2-enedioate(1−)]: CHEBI:77612; formula C7H6NO5, charge -1; SMILES [NH3+]/C(C(=O)[O-])=C(/C=C\C=O)C(=O)[O-]
Reaction SMILES (left to right): NC1=C(O)C=CC=C1C(=O)[O-].O=O>>[NH3+]/C(C(=O)[O-])=C(/C=C\C=O)C(=O)[O-]
Status: approved, chemically balanced.

Enzymes curated in Swiss-Prot (57 proteins, 53 organisms):
- Homo sapiens (Human): HAAO (P46952; experimental; PMID:28792876, PMID:7514594)
- Pseudomonas fluorescens: nbaC (Q83V26; experimental; PMID:12620844)
- Rattus norvegicus (Rat): Haao (P46953; experimental; PMID:2940338)
- Saccharomyces cerevisiae (strain ATCC 204508 / S288c) (Baker's yeast): BNA1 (P47096; experimental; PMID:9539135)
- Aspergillus clavatus (strain ATCC 1007 / CBS 513.65 / DSM 816 / NCTC 3887 / NRRL 1 / QM 1276 / 107): bna1-1 (A1C408; by sequence model); bna1-2 (A1C874; by sequence model)
- Aspergillus fischeri (strain ATCC 1020 / DSM 3700 / CBS 544.65 / FGSC A1164 / JCM 1740 / NRRL 181 / WB 181) (Neosartorya fischeri): bna1 (A1DB76; by sequence model)
- Aspergillus fumigatus (strain ATCC MYA-4609 / CBS 101355 / FGSC A1100 / Af293) (Neosartorya fumigata): bna1-1 (Q4WCF1; by sequence model); bna1-2 (Q4WZC3; by sequence model)
- Aspergillus fumigatus (strain CBS 144.89 / FGSC A1163 / CEA10) (Neosartorya fumigata): bna1-2 (B0XVP0; by sequence model); bna1-1 (B0Y9Z9; by sequence model)
- Aspergillus niger (strain ATCC MYA-4892 / CBS 513.88 / FGSC A1513): bna1 (A2R8S7; by sequence model)
- Aspergillus oryzae (strain ATCC 42149 / RIB 40) (Yellow koji mold): bna1-2 (Q2UB88; by sequence model); bna1-1 (Q2UHT9; by sequence model)
- Aspergillus terreus (strain NIH 2624 / FGSC A1156): bna1 (Q0D1U6; by sequence model)
- Bacillus cereus (strain 03BB102): nbaC (C1ERL1; by sequence model)
- Bacillus cereus (strain ATCC 10987 / NRS 248): nbaC (Q739J0; by sequence model)
- Bacillus thuringiensis (strain Al Hakam): nbaC (A0RD64; by sequence model)
- Bos taurus (Bovine): HAAO (Q0VCA8; by sequence model)
- Brucella anthropi (strain ATCC 49188 / DSM 6882 / CCUG 24695 / JCM 21032 / LMG 3331 / NBRC 15819 / NCTC 12168 / Alc 37) (Ochrobactrum anthropi): nbaC (A6X798; by sequence model)
- Burkholderia cenocepacia (strain ATCC BAA-245 / DSM 16553 / LMG 16656 / NCTC 13227 / J2315 / CF5610) (Burkholderia cepacia (strain J2315)): nbaC (B4EFS7; by sequence model)
- Burkholderia lata (strain ATCC 17760 / DSM 23089 / LMG 22485 / NCIMB 9086 / R18194 / 383): nbaC (Q39LI1; by sequence model)
- Caenorhabditis briggsae: haao-1 (Q60W34; by sequence model)
- Caenorhabditis elegans: haao-1 (Q19341; by sequence model)
- Candida albicans (strain SC5314 / ATCC MYA-2876) (Yeast): BNA1 (Q59K86; by sequence model)
- Chaetomium globosum (strain ATCC 6205 / CBS 148.51 / DSM 1962 / NBRC 6347 / NRRL 1970) (Soil fungus): BNA1 (Q2HD63; by sequence model)
- Coccidioides immitis (strain RS) (Valley fever fungus): BNA1 (Q1E5I0; by sequence model)
- Cryptococcus deneoformans (strain B-3501A) (Cryptococcus neoformans var. neoformans serotype D): BNA1 (P0CL87; by sequence model)
- Cryptococcus deneoformans (strain JEC21 / ATCC MYA-565) (Cryptococcus neoformans var. neoformans serotype D): BNA1 (P0CL86; by sequence model)
- Cupriavidus metallidurans (strain ATCC 43123 / DSM 2839 / NBRC 102507 / CH34) (Ralstonia metallidurans): nbaC (Q1LCS4; by sequence model)
- Cupriavidus pinatubonensis (strain JMP 134 / LMG 1197) (Cupriavidus necator (strain JMP 134)): nbaC (Q46PT7; by sequence model)
- Danio rerio (Zebrafish) (Brachydanio rerio): haao (Q5U3F8; by sequence model)
- Dictyostelium discoideum (Social amoeba): haao (Q54S02; by sequence model)
- Eremothecium gossypii (strain ATCC 10895 / CBS 109.51 / FGSC 9923 / NRRL Y-1056) (Yeast) (Ashbya gossypii): BNA1 (Q75CP6; by sequence model)
- Jannaschia sp. (strain CCS1): nbaC (Q28SE8; by sequence model)
- Lodderomyces elongisporus (strain ATCC 11503 / CBS 2605 / JCM 1781 / NBRC 1676 / NRRL YB-4239) (Yeast) (Saccharomyces elongisporus): BNA1 (A5E0Z9; by sequence model)
- Meyerozyma guilliermondii (strain ATCC 6260 / CBS 566 / DSM 6381 / JCM 1539 / NBRC 10279 / NRRL Y-324) (Yeast) (Candida guilliermondii): BNA1 (A5DLW3; by sequence model)
- Mus musculus (Mouse): Haao (Q78JT3; by sequence model)
- Mycosarcoma maydis (Corn smut fungus) (Ustilago maydis): BNA1 (Q4P2Q7; by sequence model)
- Nematostella vectensis (Starlet sea anemone): v1g178517 (A7RIT9; by sequence model)
- Neurospora crassa (strain ATCC 24698 / 74-OR23-1A / CBS 708.71 / DSM 1257 / FGSC 987): bna1 (Q7SDX3; by sequence model)
- Paraburkholderia phytofirmans (strain DSM 17436 / LMG 22146 / PsJN) (Burkholderia phytofirmans): nbaC (B2T2S5; by sequence model)
- Podospora anserina (strain S / ATCC MYA-4624 / DSM 980 / FGSC 10383) (Pleurage anserina): BNA1 (B2AAJ5; by sequence model)
- Pyricularia oryzae (strain 70-15 / ATCC MYA-4617 / FGSC 8958) (Rice blast fungus) (Magnaporthe oryzae): BNA1 (A4REV8; by sequence model)
- Ruegeria pomeroyi (strain ATCC 700808 / DSM 15171 / DSS-3) (Silicibacter pomeroyi): nbaC (Q5LSJ4; by sequence model)
- Scheffersomyces stipitis (strain ATCC 58785 / CBS 6054 / NBRC 10063 / NRRL Y-11545) (Yeast) (Pichia stipitis): BNA1 (A3LP72; by sequence model)
- Shewanella woodyi (strain ATCC 51908 / MS32): nbaC (B1KJM7; by sequence model)
- Xanthomonas campestris pv. campestris (strain 8004): nbaC (Q4UT95; by sequence model)
- Xanthomonas campestris pv. campestris (strain ATCC 33913 / DSM 3586 / NCPPB 528 / LMG 568 / P 25): nbaC (Q8PAD0; by sequence model)
- Xanthomonas campestris pv. campestris (strain B100): nbaC (B0RUZ7; by sequence model)
- Xanthomonas citri pv. citri (strain 306): nbaC (Q8PM31; by sequence model)
- Xanthomonas euvesicatoria pv. vesicatoria (strain 85-10) (Xanthomonas campestris pv. vesicatoria): nbaC (Q3BV37; by sequence model)
- Xanthomonas oryzae pv. oryzae (strain KACC10331 / KXO85): nbaC (Q5H043; by sequence model)
- Xanthomonas oryzae pv. oryzae (strain MAFF 311018): nbaC (Q2P320; by sequence model)
- Xenopus laevis (African clawed frog): haao (Q6P7I0; by sequence model)
- Xenopus tropicalis (Western clawed frog) (Silurana tropicalis): haao (Q6DIZ0; by sequence model)
- Yarrowia lipolytica (strain CLIB 122 / E 150) (Yeast) (Candida lipolytica): BNA1 (Q6CFX1; by sequence model)

Literature: PMID:16522801, PMID:15909978, PMID:32732435, PMID:9539135, PMID:7514594

Enzyme classification: EC 1.13.11.6, 3-hydroxyanthranilate 3,4-dioxygenase
Gene Ontology function: GO:0000334 3-hydroxyanthranilate 3,4-dioxygenase activity
Cross-references: Reactome R-HSA-71218.4; KEGG R02665
Rhea entry RHEA:17953.
